Diagram of possible GPC3-mediated signaling pathway in HCC progression.Abbreviations: GPC-3, glypican-3; HCC, hepatocellular carcinoma; P, Phosphorylation
GPC-3 in hepatocellular carcinoma: current perspectives. Yongle Wu, et al. J Hepatocell Carcinoma. 2016;3:63-67. PMC5108608, Figure 1

The diagram of possible GPC3-mediated signaling pathway in HCC progression.Abbreviations: GPC-3, glypican-3; HCC, hepatocellular carcinoma; P, Phosphorylation.

Automatic matches of the figure's words to Homo sapiens gene names (unchecked): GPC3, GPI, SMAD2, SMAD3, CTNNB1, PTEN, PDK1, RAC1, MYC, MMP9, BAD, SMAD4
